EC 2.4.1.83: dolichyl-phosphate beta-D-mannosyltransferase (BRENDA) (part 1 of 3)
Reaction: GDP-alpha-D-mannose + dolichyl phosphate = GDP + dolichyl beta-D-mannosyl phosphate
Class: Transferases > Glycosyltransferases > Hexosyltransferases
Synonyms: AglD, bDPM1, D-P-M, Dol-P Man synthase, Dol-P-Man synthase, Dol-P-Man synthase1, Dol-P-Man-synthase, Dol-P-Mansynthase, dolichol phosphate mannose synthase, dolichol phosphoryl mannose synthase, dolichol-P-mannose synthase, dolicholphosphate mannose synthase, dolichyl mannosyl phosphate synthase, dolichyl phosphate mannosyltransferase, dolichyl-phosphate mannose synthase, dolichyl-phosphate mannosyltransferase, dolichyl-phospho-mannose synthase, DPM, DPM synthase, DPM1, DPMS, DPMS1, GDP-Man:DolP mannosyltransferase, GDP-mannose-dolichol phosphate mannosyltransferase, GDPMan:DolP mannosyltransferase, GDPmannose-dolichylmonophosphate mannosyltransferase, GDPmannose:dolichyl-phosphate mannosyltransferase, mannosylphospho dolichol synthase, mannosylphosphodolichol synthase, mannosylphosphoryldolichol synthase, mannosyltransferase, guanosine diphosphomannose-dolichol phosphate, MPD synthase, Pfdpm1, PH0051
BRENDA pathways: dolichyl-diphosphooligosaccharide biosynthesis
KEGG pathways: N-Glycan biosynthesis
MetaCyc pathways: protein N-glycosylation (Haloferax volcanii); protein N-glycosylation initial phase (eukaryotic); protein O-mannosylation I (yeast); protein O-mannosylation II (mammals, core M1 and core M2); protein O-mannosylation III (mammals, core M3)

Protein in Saccharomyces cerevisiae: studied in [Babczinski 1980, Palamarczyk 1980, Haselbeck 1989, Colussi 1997, Xing 2000, Zimmerman 1993, Janik 2003, Orlowski 2007, Perlinska-Lenart 2006, Zembek 2011]; recombinant enzyme expressed in Escherichia coli [Wilson 1993]; recombinant enzyme [Schutzbach 1993, Forsee 1997]; DPM1 (P14020) [Banerjee 2005]; recombinant [Lamani 2006]
Natural substrates and products in Saccharomyces cerevisiae: GDPmannose + dolichyl phosphate -> GDP + dolichyl D-mannosyl phosphate (the enzyme is involved in glycoconjugate biosynthesis) [Wilson 1993]; GDPmannose + dolichyl phosphate -> GDP + dolichyl D-mannosyl phosphate (synthesis of dolichol-phosphate mannose, a key mannosyl donor for the biosynthesis of N-linked oligosaccharides as well as for O-linked oligosaccharides on yeast glycoproteins) [Xing 2000]; increased availability of GDP-mannose corrects glycosylation defects in the endoplasmic reticulum, such as dolichyl D-mannosyl phosphate formation in dolichyl-phosphate beta-D-mannosyltransferase mutants of Saccharomyces cerevisiae [Janik 2003]; GDP-mannose + dolichyl phosphate -> GDP + dolichyl D-mannosyl phosphate (the enzyme transfers mannose from the water soluble cytoplasmic donor GDP-Man, to the membrane bound, extremely hydrophobic, and long-chain polyisoprenoid acceptor, dolichyl-phosphate) [Lamani 2006]
Substrates and products in Saccharomyces cerevisiae: GDPmannose + dolichyl phosphate -> GDP + dolichyl D-mannosyl phosphate [Babczinski 1980, Palamarczyk 1980, Haselbeck 1989, Wilson 1993, Schutzbach 1993, Colussi 1997, Xing 2000, Zimmerman 1993, Forsee 1997]; GDPmannose + C100 alpha-dihydropolyprenyl phosphate -> GDP + C100 alpha-dihydropolyprenyl D-mannosyl phosphate [Palamarczyk 1980]; GDPmannose + C55 alpha-dihydropolyprenyl phosphate -> GDP + C55 alpha-dihydropolyprenyl D-mannosyl phosphate [Palamarczyk 1980]; GDPmannose + C80 alpha-dihydropolyprenyl phosphate -> GDP + C80 alpha-dihydropolyprenyl D-mannosyl phosphate [Palamarczyk 1980]; GDPmannose + (S)-3-methyloctadecanyl phosphate -> GDP + (S)-3-methyloctadecanyl D-mannosyl phosphate [Wilson 1993]; GDPmannose + phytanyl phosphate -> GDP + phytanyl D-mannosyl phosphate (at 60-70% of the activity with dolichyl phosphate) [Wilson 1993]; branching of lipid phosphates is essential for substrates of the enzyme, transfer of mannose occurs even if only branching at C3 is present [Wilson 1993]; activities of fluorescent labeled dolichyl-phosphate derivatives [Xing 2000]; GDP-mannose + dolichyl phosphate -> GDP + dolichyl D-mannosyl phosphate [Banerjee 2005, Zembek 2011]; (6Z,10E,14E,18E,22E)-3,7,15,19,23,27-hexamethyl-11-[(naphthalen-1-ylamino)methyl]octacosa-6,10,14,18,22,26-hexaen-1-yl dihydrogen phosphate + dolichyl phosphate -> ? [Lamani 2006]; (6Z,10Z,14Z,18Z,22E,26E)-3,7,11,15,19,23,27-heptamethyl-30-(naphthalen-1-ylamino)triaconta-6,10,14,18,22,26-hexaen-1-yl dihydrogen phosphate + dolichyl phosphate -> ? [Lamani 2006]; (6Z,10Z,14Z,18Z,22Z,26Z,30E,34E,38E)-3,7,11,15,19,23,27,31,35,39-decamethyl-42-(naphthalen-1-ylamino)dotetraconta-6,10,14,18,22,26,30,34,38-nonaen-1-yl dihydrogen phosphate + dolichyl phosphate -> ? [Lamani 2006]; GDP-mannose + dolichyl phosphate -> GDP + dolichyl D-mannosyl phosphate (or synthetic analogs of dolichyl phosphate) [Lamani 2006]
Metals and ions in Saccharomyces cerevisiae: Mg2+ (Mg2+ and Mn2+ up to a concentration of 5 mM result in the same activation) [Babczinski 1980]; Mn2+ (Mg2+ and Mn2+ up to a concentration of 5 mM result in the same activation) [Babczinski 1980]
Inhibitors (-) in Saccharomyces cerevisiae: 5,5'-dithiobis(2-nitrobenzoic acid) [Forsee 1997]; lucifer yellow iodoacetamide [Forsee 1997]; GDP, GTP, IDP or GMP provide protection against inactivation by thiol reagents [Forsee 1997]; NEM [Forsee 1997]; p-hydroxymercuribenzoate [Forsee 1997]
KM in Saccharomyces cerevisiae: 0.007 mM for GDPmannose [Babczinski 1980]; 0.0015 mM for GDPmannose (wild-type enzyme assayed in solution of Nonidet P-40) [Schutzbach 1993]; 0.0025 mM for dolichyl phosphate (wild-type enzyme reconstituted with phosphatidylethanolamine) [Schutzbach 1993]; 0.0027 mM for dolichyl phosphate (wild-type enzyme reconstituted with phosphatidylethanolamine) [Schutzbach 1993]; 0.0106 mM for dolichyl phosphate (wild-type enzyme assayed in solution of Nonidet P-40) [Schutzbach 1993]; the KM-values for dolichyl phosphate do not differ between the invitro phosphorylated and the control enzyme [Banerjee 2005]; 0.0011 mM for GDP-mannose (phosphorylated enzyme, 37°C, pH 7.0) [Banerjee 2005]; 0.0012 mM for GDP-mannose (non-phosphorylated enzyme, 37°C, pH 7.0) [Banerjee 2005]; KM-values for synthetic dolichyl phosphate analogs [Lamani 2006]; 0.0246 mM for (6Z,10Z,14Z,18Z,22E,26E)-3,7,11,15,19,23,27-heptamethyl-30-(naphthalen-1-ylamino)triaconta-6,10,14,18,22,26-hexaen-1-yl dihydrogen phosphate (pH 7.5) [Lamani 2006]; 0.0248 mM for (6Z,10Z,14Z,18Z,22Z,26Z,30E,34E,38E)-3,7,11,15,19,23,27,31,35,39-decamethyl-42-(naphthalen-1-ylamino)dotetraconta-6,10,14,18,22,26,30,34,38-nonaen-1-yl dihydrogen phosphate (pH 7.5) [Lamani 2006]; 0.0751 mM for (6Z,10E,14E,18E,22E)-3,7,15,19,23,27-hexamethyl-11-[(naphthalen-1-ylamino)methyl]octacosa-6,10,14,18,22,26-hexaen-1-yl dihydrogen phosphate (pH 7.5) [Lamani 2006]
kcat in Saccharomyces cerevisiae: 12.1 s-1 for GDP-mannose (non-phosphorylated enzyme, 37°C, pH 7.0) [Banerjee 2005]; 70.9 s-1 for GDP-mannose (phosphorylated enzyme, 37°C, pH 7.0) [Banerjee 2005]
Specific activity in Saccharomyces cerevisiae: 0.0253 µmol/min/mg [Babczinski 1980]; 0.475 µmol/min/mg [Haselbeck 1989]
Function in Saccharomyces cerevisiae: metabolism (dolichyl phosphate mannose synthase is a key enzyme in the O-glycosylation pathway) [Zembek 2011]; physiological function (elevated activity of overexpressed Saccharomyces cerevisiae dolichyl phosphate mannose synthase enhances biocontrol abilities of Trichoderma atroviride) [Zembek 2011]
Localisation in Saccharomyces cerevisiae: membrane (bound to) [Babczinski 1980]; membrane [Palamarczyk 1980]; endoplasmic reticulum (lumen) [Haselbeck 1989]; membrane (enzyme is anchored with both its N-termini and C-termini in the membrane, while the main part of the protein is oriented towards the lumen of the endoplasmic reticulum) [Haselbeck 1989]; microsome [Wilson 1993]; endoplasmic reticulum (enzyme is closely associated with membranes of the endoplasmic reticulum) [Xing 2000]; membrane (enzyme is closely associated with membranes of the endoplasmic reticulum) [Xing 2000]; endoplasmic reticulum (membrane) [Zimmerman 1993, Lamani 2006]; membrane (of the endoplasmic reticulum) [Zimmerman 1993]
Post-translational modification in Saccharomyces cerevisiae: no glycosylation [Haselbeck 1989]; phosphoprotein (in vitro phosphorylation by cAMP-dependent protein kinase up-regulates recombinant Saccharomyces cerevisiae mannosylphosphodolichol synthase) [Banerjee 2005]
Variants in Saccharomyces cerevisiae: I253N (higher value for the apparent Km-value for dolichyl phosphate when assayed in detergent solution, mutation has no effect on Km-value when the enzyme is reconstituted with phosphatidylethanolamine) [Schutzbach 1993]; mutant enzymes containing successive deletions or mutations of the hydrophobic region exhibit decreased transferase activity in vitro compared to the wild type enzyme, but the sequence is not essential for growth or for protein glycosylation. Although deletion of the entire hydrophobic region results in a soluble protein, mutant proteins containing 3 or 8 hydrophobic residues are still membrane-associated [Zimmerman 1993]; C172S (specific activity similar to the wild-type enzyme) [Forsee 1997]; C259S (specific activity similar to the wild-type enzyme) [Forsee 1997]; C93S (specific activity similar to the wild-type enzyme) [Forsee 1997]; S141A (functionally active mutant enzyme with more than 50% reduction in catalytic activity compared to wild-type enzyme) [Banerjee 2005]; DPM synthase mutants have an aberrant cell wall composition and ultrastructure. Mutant is oversensitive to Calcofluor white, an agent interacting with the cell wall chitin. Chemical analysis of the cell wall alkali-insoluble fraction indicates an increased amount of chitin and changes in the quantity of beta1,6- and beta1,3-glucan in dpm1-6 mutants. Cell wall defect is suppressed by an increased dolichol availability caused by the RER2 (cis-prenyl transferase-encoding) gene overexpression and subsequent upregulation of DolPPGlcNAc2 synthesis. This is concomitant with an increase in glycosylation and stability of the plasma membrane protein Gas1 and rearrangement of the cell wall components [Orlowski 2007]
Subunits in Saccharomyces cerevisiae: x * 30000, SDS-PAGE [Haselbeck 1989]
Molecular weight in Saccharomyces cerevisiae: 30000 Da (x * 30000, SDS-PAGE) [Haselbeck 1989]
pH optimum in Saccharomyces cerevisiae: 7.3 [Babczinski 1980]
Cloning in Saccharomyces cerevisiae: gene can complement a lethal null mutation in Schizosaccharomyces pombe [Colussi 1997]; functionally active mutant enzyme S141A is expressed in Escherichia coli [Banerjee 2005]; glycoprotein hypersecretion alters the cell wall in Trichoderma reesei strains expressing the Saccharomyces cerevisiae dolichylphosphate mannose synthase gene [Perlinska-Lenart 2006]; expressed in Trichoderma atroviride strain P1 [Zembek 2011]
Names used in Saccharomyces cerevisiae: Dol-P-Man synthase [Janik 2003, Lamani 2006]; Dol-P Man synthase [Banerjee 2005]; DPMS [Banerjee 2005]; mannosylphosphodolichol synthase [Banerjee 2005]; dolichol phosphoryl mannose synthase [Orlowski 2007]; DPM [Orlowski 2007]; DPM1 [Lamani 2006, Zembek 2011]; DPM synthase [Zembek 2011]

Protein in Pyrococcus horikoshii: studied in [Urushibata 2008]
Substrates and products in Pyrococcus horikoshii: GDP-mannose + C110-dolichyl phosphate -> GDP + C110-dolichyl D-mannosyl phosphate [Urushibata 2008]; GDP-mannose + C120-dolichyl phosphate -> GDP + C120-dolichyl D-mannosyl phosphate [Urushibata 2008]; GDP-mannose + C55-undecaprenyl phosphate -> GDP + C55-undecaprenyl D-mannosyl phosphate [Urushibata 2008]; GDP-mannose + C85-dolichyl phosphate -> GDP + C85-dolichyl D-mannosyl phosphate [Urushibata 2008]
Metals and ions in Pyrococcus horikoshii: Mg2+ (required) [Urushibata 2008]; Mn2+ (required) [Urushibata 2008]
Activators (+) in Pyrococcus horikoshii: phosphatidylcholine (relative activity: 122%) [Urushibata 2008]; phosphatidylethanolamine (relative activity: 125%) [Urushibata 2008]; phosphatidylglycerol (relative activity: 356%) [Urushibata 2008]; phosphatidylinositol (relative activity: 70%) [Urushibata 2008]; phosphatidylserine (relative activity: 342%) [Urushibata 2008]
Inhibitors (-) in Pyrococcus horikoshii: phosphatidylinositol (relative activity: 70%) [Urushibata 2008]
KM in Pyrococcus horikoshii: 0.00059 mM for C110-dolichyl phosphate [Urushibata 2008]; 0.00117 mM for C55-undecaprenyl phosphate [Urushibata 2008]; 0.00159 mM for C120-dolichyl phosphate [Urushibata 2008]; 0.0023 mM for C85-dolichyl phosphate [Urushibata 2008]
Localisation in Pyrococcus horikoshii: membrane (N-terminal domain is membrane-bound) [Urushibata 2008]
Variants in Pyrococcus horikoshii: D38A (5.8% of the activity of wild-type) [Urushibata 2008]; D39A (2% of the activity of wild-type) [Urushibata 2008]; D89A (0.09% of the activity of wild-type) [Urushibata 2008]; D91A (0.17% of the activity of wild-type) [Urushibata 2008]
Molecular weight in Pyrococcus horikoshii: 41010 Da (deduced from cDNA) [Urushibata 2008]
pH optimum in Pyrococcus horikoshii: 8.5 (assay at) [Urushibata 2008]
Temperature optimum in Pyrococcus horikoshii: 60 °C [Urushibata 2008]
Thermal stability in Pyrococcus horikoshii: 75 °C (protein shows thermostability up to 75°C) [Urushibata 2008]
Cloning in Pyrococcus horikoshii: full-length protein is expressed in Escherichia coli and the N-terminal domain is expressed in Saccharomyces cerevisiae [Urushibata 2008]
Purification in Pyrococcus horikoshii: solubilized with Triton X-100 and purified to homogeneity [Urushibata 2008]
Names used in Pyrococcus horikoshii: dolichol phosphoryl mannose synthase [Urushibata 2008]; DPM synthase [Urushibata 2008]; PH0051 [Urushibata 2008]

Protein in Entamoeba histolytica: studied in [Villagomez-Castro 2000, Villagomez-Castro 1998, Salgado 2005]
Natural substrates and products in Entamoeba histolytica: GDPmannose + dolichyl phosphate -> GDP + dolichyl D-mannosyl phosphate (essential enzyme in glycoprotein biosynthesis) [Villagomez-Castro 2000, Villagomez-Castro 1998]
Substrates and products in Entamoeba histolytica: GDPmannose + dolichyl phosphate -> GDP + dolichyl D-mannosyl phosphate [Villagomez-Castro 2000]; GDPmannose + dolichyl phosphate <=> GDP + dolichyl D-mannosyl phosphate [Villagomez-Castro 1998]
Metals and ions in Entamoeba histolytica: Mg2+ (divalent cation required for dolichol phosphate mannose: 2.5-7.5 mM Mg2+ or 2-3 mM Mn2+. Mg2+ is a better activator than Mn2+ in the reverse reaction) [Villagomez-Castro 1998]; Mn2+ (divalent cation required for synthesis of dolichyl D-mannosyl phosphate: 2.5-7.5 mM Mg2+ or 2-3 mM Mn2+. Mg2+ is a better activator than Mn2+ in the reverse reaction) [Villagomez-Castro 1998]
Activators (+) in Entamoeba histolytica: phosphatidylcholine (increases activity 1.3fold at the optimal concentration) [Villagomez-Castro 2000]; phosphatidylethanolamine (increases activity 2.3fold at the optimal concentration) [Villagomez-Castro 2000]; phosphatidylinositol (increases activity 2.3fold at the optimal concentration) [Villagomez-Castro 2000]
Inhibitors (-) in Entamoeba histolytica: ADP [Villagomez-Castro 1998]; AMP [Villagomez-Castro 1998]; ATP [Villagomez-Castro 1998]; GDP (strong) [Villagomez-Castro 1998]; GMP [Villagomez-Castro 1998]; GTP (strong) [Villagomez-Castro 1998]; UDP [Villagomez-Castro 1998]; UMP [Villagomez-Castro 1998]; UTP [Villagomez-Castro 1998]
KM in Entamoeba histolytica: 0.005 mM for GDPmannose (unphosphorylated enzyme) [Villagomez-Castro 2000]; 0.0065 mM for GDPmannose (phosphorylated enzyme) [Villagomez-Castro 2000]; 0.0041 mM for GDPmannose [Villagomez-Castro 1998]
Localisation in Entamoeba histolytica: microsome (following isopycnic centrifugation of plasma membrane-free extracts, microsomes enrich dolichol-P-mannose synthase) [Salgado 2005]
Source tissue in Entamoeba histolytica: trophozoite [Salgado 2005]
pH optimum in Entamoeba histolytica: 7.5-8 (potassium phosphate or Tris-HCl buffer) [Villagomez-Castro 1998]
pH range in Entamoeba histolytica: 6.5-8.5 (pH 6.5: about 80% of maximal activity, pH 8.5: about 54% of maximal activity) [Villagomez-Castro 1998]
Stability in Entamoeba histolytica: reducing agents positively influence stability [Villagomez-Castro 2000]
Purification in Entamoeba histolytica: partial [Villagomez-Castro 2000]
Names used in Entamoeba histolytica: dolichol-P-mannose synthase [Salgado 2005]; DPMS [Salgado 2005]

Protein in Cricetulus griseus: studied in [Pu 2003, Banerjee 2004, Ashida 2006]
Natural substrates and products in Cricetulus griseus: GDP-mannose + dolichyl phosphate -> GDP + dolichyl D-mannosyl phosphate (cAMP-dependent protein kinase is essential for upregulating the Dol-P-Man synthase activity and consequently the Glc3Man9GlcNAc-PP-Dol biosymthesis and protein N-glycosylation in cAMP-responsive cells) [Banerjee 2004]
Substrates and products in Cricetulus griseus: GDP-mannose + dolichyl phosphate -> GDP + dolichyl D-mannosyl phosphate [Banerjee 2004]
Activators (+) in Cricetulus griseus: cAMP-dependent protein kinase is essential for upregulating the Dol-P-Man synthase activity and consequently the Glc3Man9GlcNAc-PP-Dol biosynthesis and protein N-glycosylation in cAMP-responsive cells [Banerjee 2004]
KM in Cricetulus griseus: 0.00018 mM for GDP-mannose (37°C, pH 7.0, wild-type enzyme, without dolichyl phosphate, wild-type enzyme) [Banerjee 2004]; 0.00029 mM for GDP-mannose (37°C, pH 7.0, wild-type enzyme, without dolichyl phosphate,enzyme from cAMP-dependent protein kinase-deficient mutant 10215) [Banerjee 2004]; 0.00032 mM for GDP-mannose (37°C, pH 7.0, wild-type enzyme, in presence of dolichyl phosphate, wild-type enzyme) [Banerjee 2004]; 0.00045 mM for GDP-mannose (37°C, pH 7.0, wild-type enzyme, in presence of dolichyl phosphate,enzyme from cAMP-dependent protein kinase-deficient mutant 10215) [Banerjee 2004]; 0.00048 mM for GDP-mannose (37°C, pH 7.0, wild-type enzyme, in presence of dolichyl phosphate, enzyme from cAMP-dependent protein kinase-deficient mutant 10260) [Banerjee 2004]; 0.00076 mM for GDP-mannose (37°C, pH 7.0, wild-type enzyme, without dolichyl phosphate, enzyme from cAMP-dependent protein kinase-deficient mutant 10248) [Banerjee 2004]; 0.00082 mM for GDP-mannose (37°C, pH 7.0, wild-type enzyme, without dolichyl phosphate, enzyme from cAMP-dependent protein kinase-deficient mutant 10260) [Banerjee 2004]; 0.00093 mM for GDP-mannose (37°C, pH 7.0, wild-type enzyme, in presence of dolichyl phosphate, enzyme from cAMP-dependent protein kinase-deficient mutant 10248) [Banerjee 2004]
kcat in Cricetulus griseus: 0.0000023 s-1 for GDP-mannose (37°C, pH 7.0, wild-type enzyme, without dolichyl phosphate, wild-type enzyme) [Banerjee 2004]; 0.0000029 s-1 for GDP-mannose (37°C, pH 7.0, wild-type enzyme, in presence of dolichyl phosphate, wild-type enzyme) [Banerjee 2004]; 0.0000049 s-1 for GDP-mannose (37°C, pH 7.0, wild-type enzyme, with or without dolichyl phosphate, enzyme from cAMP-dependent protein kinase-deficient mutant 10215) [Banerjee 2004]; 0.0000063 s-1 for GDP-mannose (37°C, pH 7.0, wild-type enzyme, in presence of dolichyl phosphate, enzyme from cAMP-dependent protein kinase-deficient mutant 10260) [Banerjee 2004]; 0.0000069 s-1 for GDP-mannose (37°C, pH 7.0, wild-type enzyme, without dolichyl phosphate, enzyme from cAMP-dependent protein kinase-deficient mutant 10260) [Banerjee 2004]; 0.0000089 s-1 for GDP-mannose (37°C, pH 7.0, wild-type enzyme, without dolichyl phosphate, enzyme from cAMP-dependent protein kinase-deficient mutant 10248) [Banerjee 2004]; 0.0000095 s-1 for GDP-mannose (37°C, pH 7.0, wild-type enzyme, in presence of dolichyl phosphate, enzyme from cAMP-dependent protein kinase-deficient mutant 10248) [Banerjee 2004]
Localisation in Cricetulus griseus: endoplasmic reticulum membrane (DPM1, the catalytic subunit of dolichol-phosphate mannose synthase, is tethered to and stabilized on the endoplasmic reticulum membrane by the small membrane protein DPM3) [Ashida 2006]
Source tissue in Cricetulus griseus: Lec15.1 CHO cell (Lec15.1 cell have a single point mutation within the coding region of DPM2 gene. The cDNA of the mutant DPM2 subunit is expressed at a drastically reduced amount of DPM2 protein) [Pu 2003]; CHO cell [Banerjee 2004]; CHO cell (CHO 2.38 cel) [Ashida 2006]
Variants in Cricetulus griseus: G10E (Lec15.1 cell have a single point mutation within the coding region of DPM2 gene. The mutant DPM2 cDNA is expresses a drastically reduced amount of DPM2 protein) [Pu 2003]
Subunits in Cricetulus griseus: enzyme consists of three subunits: DPM1, DPM2, and DPM3 [Pu 2003]
Cloning in Cricetulus griseus: DPM1 cDNA from wild-type and Lec15.1 cells is identical [Pu 2003]
Names used in Cricetulus griseus: Dol-P-Man synthase [Banerjee 2004]

Protein in Rattus norvegicus: studied in [Jensen 1986, Jensen 1985, Banerjee 1987]
Natural substrates and products in Rattus norvegicus: GDPmannose + dolichyl phosphate -> GDP + dolichyl D-mannosyl phosphate (cAMP-mediated protein phosphorylation of microsomal membranes increases mannosylphosphodolichol synthase activity) [Banerjee 1987]
Substrates and products in Rattus norvegicus: GDPmannose + dolichyl phosphate -> GDP + dolichyl D-mannosyl phosphate [Jensen 1986, Jensen 1985, Banerjee 1987]
Metals and ions in Rattus norvegicus: Co2+ (5 mM, divalent metal required, 90% of the activation with 5 mM Mn2+) [Jensen 1986]; Mg2+ (5 mM, divalent metal required, 70% of the activation with 5 mM Mn2+) [Jensen 1986]; Mn2+ (5 mM, divalent cation required, highest activation with Mn2+) [Jensen 1986]; Mn2+ (divalent cation required, maximal stimulation at 2.5 mM Mn2+) [Jensen 1985]
Activators (+) in Rattus norvegicus: Phospholipid (no absolute requirement for phospholipid, the phospholipid is required for interaction of the enzyme with the long chain polyisoprenol substrate dolichyl phosphate) [Jensen 1986]; optimally active in a phospholipid matrix that contains some component phospholipids that prefer non-bilayer structural organization in isolation [Jensen 1985]
Inhibitors (-) in Rattus norvegicus: Amphomycin (0.03 mg/ml, 50% inhibition) [Jensen 1986]; GDP (0.0013 mM, 50% inhibition) [Jensen 1986, Jensen 1985]; GMP (0.016 mM, 50% inhibition) [Jensen 1986, Jensen 1985]; GTP (0.003 mM, 50% inhibition) [Jensen 1986, Jensen 1985]; Nonidet P-40 (0.01%, 50% inhibition) [Jensen 1986]; p-hydroxymercuribenzoate (0.003 mM, 50% inhibition) [Jensen 1986]
KM in Rattus norvegicus: 0.0003 mM for dolichyl phosphate [Jensen 1986, Jensen 1985]; 0.00069 mM for GDPmannose [Jensen 1986, Jensen 1985]
Specific activity in Rattus norvegicus: 0.07 µmol/min/mg [Jensen 1985]
Localisation in Rattus norvegicus: microsome [Jensen 1986, Jensen 1985]; membrane (microsomal) [Banerjee 1987]; microsome (membrane) [Banerjee 1987]
Source tissue in Rattus norvegicus: liver [Jensen 1986, Jensen 1985]; parotid acinar cell [Banerjee 1987]
pH optimum in Rattus norvegicus: 7.5 [Jensen 1986]
Stability in Rattus norvegicus: unstable in presence of detergent [Jensen 1985]

Protein in Gallus gallus: studied in [McDowell 1989, Tomita 1985]
Reaction and mechanism in Gallus gallus: GDP-alpha-D-mannose + dolichyl phosphate = GDP + dolichyl beta-D-mannosyl phosphate (sequential mechanism) [Tomita 1985]
Substrates and products in Gallus gallus: GDPmannose + dolichyl phosphate -> GDP + dolichyl D-mannosyl phosphate [McDowell 1989, Tomita 1985]
Metals and ions in Gallus gallus: Mg2+ (optimal stimulation at 3 mM) [Tomita 1985]
Inhibitors (-) in Gallus gallus: GDP [McDowell 1989]; GDP-2-deoxy-D-glucose [McDowell 1989]; GDP-3-deoxy-D-mannose [McDowell 1989]; GDP-4-deoxy-D-mannose [McDowell 1989]; GDP-6-deoxy-D-mannose [McDowell 1989]
Ki in Gallus gallus: 0.0004 mM for GDP-6-deoxy-D-mannose [McDowell 1989]; 0.001 mM for GDP-3-deoxy-D-mannose [McDowell 1989]; 0.0013 mM for GDP-2-deoxy-D-glucose [McDowell 1989]; 0.0031 mM for GDP-4-deoxy-D-mannose [McDowell 1989]; 0.056 mM for GDP [McDowell 1989]
KM in Gallus gallus: 0.00043 mM for GDPmannose [Tomita 1985]; 0.0143 mM for dolichyl phosphate [Tomita 1985]
Specific activity in Gallus gallus: 0.000285 µmol/min/mg [McDowell 1989]
Localisation in Gallus gallus: microsome [McDowell 1989]
Source tissue in Gallus gallus: embryo [McDowell 1989]; liver [Tomita 1985]
pH optimum in Gallus gallus: 7.2 [Tomita 1985]
Thermal stability in Gallus gallus: 30 °C (20 min, complete inactivation, in presence of mitochondrial extract 40% loss of activity, stable for 30 min in presence of sphingomyelin and dolichyl phosphate) [Tomita 1985]; 40 °C (20 min, 50% loss of activity in presence of sphingomyelin and dolichyl phosphate) [Tomita 1985]
Stability in Gallus gallus: in combination dolichyl phosphate and phospholipids are effective in stabilization [Tomita 1985]
Storage in Gallus gallus: -40°C, stable for about a month with 20% loss of activity [Tomita 1985]

References:
[Babczinski 1980] Babczinski, P.; Haselbeck, A.; Tanner, W. Yeast mannosyl transferases requiring dolichyl phosphate and dolichyl phosphate mannose as substrate. Partial purification and characterization of the solubilized enzyme (1980), Eur. J. Biochem., 105, 509-515.
[Palamarczyk 1980] Palamarczyk, G.; Lehle, L.; Mankowski, T.; Chojnacki, T.; Tanner, W. Specificity of solubilized yeast glycosyl transferases for polyprenyl derivatives (1980), Eur. J. Biochem., 105, 517-523.
[Haselbeck 1989] Haselbeck, A. Purification of GDP mannose:dolichyl-phosphate O-beta-D-mannosyltransferase from Saccharomyces cerevisiae (1989), Eur. J. Biochem., 181, 663-668.
[Jensen 1986] Jensen, J.W.; Schutzbach, J.S. Characterization of mannosyl-transfer reactions catalyzed by dolichyl-mannosyl-phosphate-synthase (1986), Carbohydr. Res., 149, 199-208.
[Jensen 1985] Jensen, J.W.; Schutzbach, J.S. Activation of dolichyl-phospho-mannose synthase by phospholipids (1985), Eur. J. Biochem., 153, 41-48.
[McDowell 1989] McDowell, W.; Schwarz, R.T. Specificity of GDP-Man:dolichyl-phosphate mannosyltransferase for the guanosine diphosphate esters of mannose analogues containing deoxy and deoxyfluoro substituents (1989), FEBS Lett., 243, 413-416.
[Tomita 1985] Tomita, Y.; Motokawa, Y. GDPmannose dolicholphosphate mannosyltransferase of chicken liver mitochondria (1985), Biochim. Biophys. Acta, 842, 176-183.
[Wilson 1993] Wilson, I.B.H.; Taylor, J.P.; Webberley, M.C.; Turner, N.J.; Flitsch, S.L. A novel mono-branched lipid phosphate acts as a substrate for dolichyl phosphate mannose synthetase (1993), Biochem. J., 295, 195-201.
[Schutzbach 1993] Schutzbach, J.S.; Zimmerman, J.W.; Forsee, W.T. The purification and characterization of recombinant yeast dolichyl-phosphate-mannose synthase. Site-directed mutagenesis of the putative dolichol recognition sequence (1993), J. Biol. Chem., 268, 24190-24196.
[Banerjee 1987] Banerjee, D.K.; Kousvelari, E.E.; Baum, B.J. cAMP-mediated protein phosphorylation of microsomal membranes increases mannosylphosphodolichol synthase activity (1987), Proc. Natl. Acad. Sci. USA, 84, 6389-6393.
[Colussi 1997] Colussi, P.A.; Taron, C.H.; Mack, J.C.; Orlean, P. Human and Saccharomyces cerevisiae dolichol phosphate mannose synthases represent two classes of the enzyme, but both function in Schizosaccharomyces pombe (1997), Proc. Natl. Acad. Sci. USA, 94, 7873-7878.
[Xing 2000] Xing, J.; Forsee, W.T.; Lamani, E.; Maltsev, S.D.; Danilov, L.L.; Shibaev, V.N.; Schutzbach, J.S.; Cheung, H.C.; Jedrzejas, M.J. Investigations of the active site of Saccharomyces cerevisiae dolichyl-phosphate-mannose synthase using fluorescent labeled dolichyl-phosphate derivatives (2000), Biochemistry, 39, 7886-7894.
[Villagomez-Castro 2000] Villagomez-Castro, J.C.; Calvo-Mendez, C.; Flores-Carreon, A.; Lopez-Romero, E. Partial purification and characterization of dolichol phosphate mannose synthase from Entamoeba histolytica (2000), Glycobiology, 10, 1311-1316.
[Zimmerman 1993] Zimmerman, J.W.; Robbins, P.W. The hydrophobic domain of dolichyl-phosphate-mannose synthase is not essential for enzyme activity or growth in Saccharomyces cerevisiae (1993), J. Biol. Chem., 268, 16746-16753.
[Villagomez-Castro 1998] Villagomez-Castro, J.C.; Calvo-Mendez, C.; Vargas-Rodriguez, L.; Flores-Carreon, A.; Lopez-Romero, E. Entamoeba histolytica: solubilization and biochemical characterization of dolichol phosphate mannose synthase, an essential enzyme in glycoprotein biosynthesis (1998), Exp. Parasitol., 88, 111-120.
[Forsee 1997] Forsee, W.T.; McPherson, D.; Schutzbach, J.S. Characterization of recombinant yeast dolichyl mannosyl phosphate synthase and site-directed mutagenesis of its cysteine residues (1997), Eur. J. Biochem., 244, 953-958.
[Janik 2003] Janik, A.; Sosnowska, M.; Kruszewska, J.; Krotkiewski, H.; Lehle, L.; Palamarczyk, G. Overexpression of GDP-mannose pyrophosphorylase in Saccharomyces cerevisiae corrects defects in dolichol-linked saccharide formation and protein glycosylation (2003), Biochim. Biophys. Acta, 1621, 22-30.
[Pu 2003] Pu, L.; Scocca, J.R.; Walker, B.K.; Krag, S.S. A single point mutation resulting in an adversely reduced expression of DPM2 in the Lec15.1 cells (2003), Biochem. Biophys. Res. Commun., 312, 555-561.
[Banerjee 2004] Banerjee, D.K.; Aponte, E.; Dasilva, J.J. Low expression of lipid-linked oligosaccharide due to a functionally altered Dol-P-Man synthase reduces protein glycosylation in cAMP-dependent protein kinase deficient Chinese hamster ovary cells (2004), Glycoconj. J., 21, 479-486.
[Banerjee 2005] Banerjee, D.K.; Carrasquillo, E.A.; Hughey, P.; Schutzbach, J.S.; Martinez, J.A.; Baksi, K. In vitro phosphorylation by cAMP-dependent protein kinase up-regulates recombinant Saccharomyces cerevisiae mannosylphosphodolichol synthase (2005), J. Biol. Chem., 280, 4174-4181.
[Orlowski 2007] Orlowski, J.; Machula, K.; Janik, A.; Zdebska, E.; Palamarczyk, G. Dissecting the role of dolichol in cell wall assembly in the yeast mutants impaired in early glycosylation reactions (2007), Yeast, 24, 239-252.
[Perlinska-Lenart 2006] Perlinska-Lenart, U.; Orlowski, J.; Laudy, A.E.; Zdebska, E.; Palamarczyk, G.; Kruszewska, J.S. Glycoprotein hypersecretion alters the cell wall in Trichoderma reesei strains expressing the Saccharomyces cerevisiae dolichylphosphate mannose synthase gene (2006), Appl. Environ. Microbiol., 72, 7778-7784.
[Salgado 2005] Salgado, M.; Villagomez-Castro, J.C.; Rocha-Rodriguez, R.; Sabanero-Lopez, M.; Ramos, M.A.; Alagon, A.; Lopez-Romero, E.; Sanchez-Lopez, R. Entamoeba histolytica: biochemical and molecular insights into the activities within microsomal fractions (2005), Exp. Parasitol., 110, 363-373.
[Lamani 2006] Lamani, E.; Mewbourne, R.B.; Fletcher, D.S.; Maltsev, S.D.; Danilov, L.L.; Veselovsky, V.V.; Lozanova, A.V.; Grigorieva, N.Y.; Pinsker, O.A.; Xing, J.; Forsee, W.T.; Cheung, H.C.; Schutzbach, J.S.; Shibaev, V.N.; Jedrzejas, M.J. Structural studies and mechanism of Saccharomyces cerevisiae dolichyl-phosphate-mannose synthase: insights into the initial step of synthesis of dolichyl-phosphate-linked oligosaccharide chains in membranes of endoplasmic reticulum (2006), Glycobiology, 16, 666-678.
[Ashida 2006] Ashida, H.; Maeda, Y.; Kinoshita, T. DPM1, the catalytic subunit of dolichol-phosphate mannose synthase, is tethered to and stabilized on the endoplasmic reticulum membrane by DPM3 (2006), J. Biol. Chem., 281, 896-904.
[Urushibata 2008] Urushibata, Y.; Ebisu, S.; Matsui, I. A thermostable dolichol phosphoryl mannose synthase responsible for glycoconjugate synthesis of the hyperthermophilic archaeon Pyrococcus horikoshii (2008), Extremophiles, 12, 665-676.
[Zembek 2011] Zembek, P.; Perlinska-Lenart, U.; Brunner, K.; Reithner, B.; Palamarczyk, G.; Mach, R.L.; Kruszewska, J.S. Elevated activity of dolichyl phosphate mannose synthase enhances biocontrol abilities of Trichoderma atroviride (2011), Mol. Plant Microbe Interact., 24, 1522-1529.